Chitin degradation in Salmonella paratyphi A (strain AKU_12601)

Class: Glycan degradation

Member: Chitooligosaccharide deacetylase, gene chbG (SSPA1418), UniProt B5BA58, EC 3.5.1.105
  N,N'-diacetylchitobiose + H2O = N-acetyl-beta-D-glucosaminyl-(1->4)-D-glucosamine + acetate [RHEA:27469]
  diacetylchitobiose-6'-phosphate + H2O = N'-monoacetylchitobiose-6'-phosphate + acetate [RHEA:35083]
  Cofactors: Mg(2+)
  Location: Cytoplasm
  Function: Involved in the degradation of chitin. ChbG is essential for growth on the acetylated chitooligosaccharides chitobiose and chitotriose but is dispensable for growth on cellobiose and chitosan dimer, the deacetylated form of chitobiose. Deacetylation of chitobiose-6-P and chitotriose-6-P is necessary for both the activation of the chb promoter by the regulatory protein ChbR and the hydrolysis of phosphorylated beta-glucosides by the phospho-beta-glucosidase ChbF. Catalyzes the removal of only one acetyl group from chitobiose-6-P to yield monoacetylchitobiose-6-P, the inducer of ChbR and the substrate of ChbF.
  Evidence for the pathway: by sequence model
